# HmcR regulon

Organism: Desulfovibrio vulgaris Hildenborough
Source: RegPrecise 3
Regulator type: Transcription factor
Size: 8 genes in 1 operons
Method: comparative genomics reconstruction; positions are relative to the first gene's start codon

Regulated operons:
- hmcA-hmcB-hmcC-hmcD-hmcE-hmcF-rrf1-hmcR. Sites: TAGCATACCCCCGCAGTAGGATT at -210 (score 5.8); TTCCATACTATACAGGTAGGGTA at -185 (score 5.5). Genes: hmcA (DVU0536): High-molecular-weight cytochrome c precursor; hmcB (DVU0535): 4Fe-4S ferredoxin iron-sulfur binding domain protein; hmcC (DVU0534): Ni/Fe-hydrogenase 2 B-type cytochrome subunit; hmcD (DVU0533): hmc operon protein 4; hmcE (DVU0532): hmc operon protein 5; hmcF (DVU0531): protein of unknown function DUF224 cysteine-rich region domain protein; rrf1 (DVU0530): response regulator, rrf1 protein; hmcR (DVU0529): Transcriptional regulator, BadM/Rrf2 family.

Biological process: Energy metabolism
Regulator family: Rrf2
Regulator locus tag: DVU0529
Regulog: HmcR - Desulfovibrionales
